iEC042_1314: Nitrogen Metabolism
Organism: Escherichia coli 042
10 reactions and 15 genes.

reaction | equation | compartment | EC | gene rule | PMID
ALLTN: Allantoinase | Allantoin + H2O -> Allantoate + H+ | cytosol | 3.5.2.5 | allB | -
CYNTAH: Cyanate aminohydrolase | Cyanate + 3 H+ + Bicarbonate -> 2 CO2 + Ammonium | cytosol | 4.2.1.104 | cynS | -
NHFRBO: NADH:flavorubredoxin oxidoreductase | H+ + NADH + 2 Nitric oxide -> H2O + Nitrous oxide + NAD+ | cytosol | 1.7.1.14 | norV and norW | -
NO3R1bpp: Nitrate reductase (Ubiquinol-8) | Nitrate [periplasm] + Ubiquinol-8 [cytosol] -> H2O [periplasm] + Nitrite [periplasm] + Ubiquinone-8 [cytosol] | several | - | (napB and napA) and napC and napG and napH | -
NTRIR4pp: Nitrite Reductase (Menaquinole-8, periplasm) | 2 H+ [periplasm] + 3 Menaquinol 8 [cytosol] + Nitrite [periplasm] -> 2 H2O [periplasm] + 3 Menaquinone 8 [cytosol] + Ammonium [periplasm] | several | - | nrfA and nrfB and nrfC and nrfD | -
NTRIR3pp: Nitrite Reductase (Ubiquinole-8, periplasm) | 2 H+ [periplasm] + Nitrite [periplasm] + 3 Ubiquinol-8 [cytosol] -> 2 H2O [periplasm] + Ammonium [periplasm] + 3 Ubiquinone-8 [cytosol] | several | - | nrfA and nrfB and nrfC and nrfD | -
NO3R2bpp: Nitrate reductase (Menaquinol-8) (periplasm) | Menaquinol 8 [cytosol] + Nitrate [periplasm] -> H2O [periplasm] + Menaquinone 8 [cytosol] + Nitrite [periplasm] | several | 1.7.99.4 | (napB and napA) and napC | -
NODOx: Nitric oxide dioxygenase | NADH + 2 Nitric oxide + 2 O2 -> H+ + NAD+ + 2 Nitrate | cytosol | 1.14.12.17 | hmpA | -
NODOy: Nitric oxide dioxygenase | NADPH + 2 Nitric oxide + 2 O2 -> H+ + NADP+ + 2 Nitrate | cytosol | 1.14.12.17 | hmpA | -
UGLYCH: Ureidoglycolate hydrolase | H2O + 2 H+ + (-)-Ureidoglycolate -> CO2 + Glyoxylate + 2 Ammonium | cytosol | 3.5.3.19, 3.5.1.116 | allA | -